Reaction class: C1x-C5x:*-O5x:C1x+C2y-C1x+C2y
KEGG reaction class RC01900 (atom-type changes at the reaction centre, the different atoms and the matched atoms)

Substrate-product pairs
  beta-Carotene / Echinenone
  Canthaxanthin / Echinenone
  beta-Cryptoxanthin / 3'-Hydroxyechinenone
  3-Hydroxyechinenone / Phoenicoxanthin
  (+)-epi-Isozizaene / Albaflavenone

Reactions
  beta-Carotene + 2 Reduced acceptor + 2 Oxygen <=> Echinenone + 2 Acceptor + 3 H2O (R05345)
  Echinenone + 2 Reduced acceptor + 2 Oxygen <=> Canthaxanthin + 2 Acceptor + 3 H2O (R07563)
  beta-Cryptoxanthin + 2 Reduced acceptor + 2 Oxygen <=> 3'-Hydroxyechinenone + 2 Acceptor + 3 H2O (R07564)
  3-Hydroxyechinenone + 2 Reduced acceptor + 2 Oxygen <=> Phoenicoxanthin + 2 Acceptor + 3 H2O (R07567)
  (+)-epi-Isozizaene + 4 Reduced [2Fe-2S] ferredoxin + 4 H+ + 2 Oxygen <=> Albaflavenone + 4 Oxidized [2Fe-2S] ferredoxin + 3 H2O (R10072)
  beta-Carotene <=> Echinenone (R12179)
  Echinenone <=> Canthaxanthin (R12180)

Pathways
  Carotenoid biosynthesis (rn00906)
  Metabolic pathways (rn01100)
  Biosynthesis of secondary metabolites (rn01110)

Orthologs
  beta-carotene ketolase (CrtO type) (K02292)
  beta-carotene/zeaxanthin 4-ketolase [EC:1.14.99.63 1.14.99.64] (K09836)
  epi-isozizaene 5-monooxygenase / beta-farnesene synthase [EC:1.14.15.39 4.2.3.47] (K12645)
  beta-carotene 4-ketolase/3-hydroxylase [EC:1.14.99.63 1.14.15.24 1.14.99.-] (K23037)
